Eptifibatide
organism not stated, Comparative Toxicogenomics Database, MeSH D000077542

Interactions in context:
- Eptifibatide results in decreased activity of [ITGA2B protein binds to ITGB3 protein] (PMID 14744276)
